Sod1 (MGI:MGI:98351)
GO-CAM causal activity model. Organism: Mus musculus.

Annotated activities:
- Sod1 acts causally upstream of or within response to hydrogen peroxide [mutant phenotype: PMID 15642323]
- Sod1 acts causally upstream of or within glutathione metabolic process (occurs in liver) [mutant phenotype: PMID 16377630]
- Sod1 acts causally upstream of or within peripheral nervous system myelin maintenance [mutant phenotype: PMID 10433959]
- Sod1 acts causally upstream of or within response to axon injury [mutant phenotype: PMID 8673102]
- Sod1 acts causally upstream of or within myeloid cell homeostasis [genetic interaction: PMID 11493445]
- Sod1 acts causally upstream of or within transmission of nerve impulse [mutant phenotype: PMID 10433959]
- Sod1 acts causally upstream of or within response to reactive oxygen species [mutant phenotype: PMID 17059387]
- Sod1 acts causally upstream of or within relaxation of vascular associated smooth muscle (occurs in carotid artery) [mutant phenotype: PMID 12433839]
- Sod1 acts causally upstream of or within ovarian follicle development (results in development of ovary) [mutant phenotype: PMID 9724058]
- Sod1 acts causally upstream of or within regulation of multicellular organism growth [mutant phenotype: PMID 16377630]
- Sod1 acts causally upstream of or within heart contraction [mutant phenotype: PMID 10679476]
- Sod1 acts causally upstream of or within superoxide metabolic process [mutant phenotype: PMID 11404260]
- Sod1 acts causally upstream of or within embryo implantation [mutant phenotype: PMID 9516486]
- Sod1 acts causally upstream of or within relaxation of vascular associated smooth muscle (occurs in mesenteric artery) [mutant phenotype: PMID 14679182]
- Sod1 acts causally upstream of or within superoxide anion generation [direct assay: PMID 15317809]
- Sod1 acts causally upstream of or within retina homeostasis [mutant phenotype: PMID 16844785]
- Sod1 acts causally upstream of or within negative regulation of neuron apoptotic process [mutant phenotype: PMID 10464373]
- Sod1 acts causally upstream of or within response to oxidative stress [mutant phenotype: PMID 16716900]
- Sod1 acts causally upstream of or within locomotory behavior [mutant phenotype: PMID 10433959]
- Sod1 acts causally upstream of or within spermatogenesis [mutant phenotype: PMID 16036348]
- Sod1 acts causally upstream of or within response to xenobiotic stimulus (occurs in CNS neuron (sensu Vertebrata); occurs in spiral sulcus) [mutant phenotype: PMID 16831125]
- Sod1 acts causally upstream of or within determination of adult lifespan [mutant phenotype: PMID 16377630]
- Sod1 acts causally upstream of or within response to ethanol [mutant phenotype: PMID 17448893]
- Sod1 acts causally upstream of or within neurofilament cytoskeleton organization (occurs in motor neuron; occurs in spinal cord ventral horn) [mutant phenotype: PMID 11343650]
- Sod1 acts causally upstream of or within muscle cell cellular homeostasis [mutant phenotype: PMID 16716900]
- Sod1 acts causally upstream of or within response to heat [mutant phenotype: PMID 16942767]
- Sod1 acts causally upstream of or within regulation of blood pressure [mutant phenotype: PMID 12433839]
- Sod1 acts causally upstream of or within response to superoxide [mutant phenotype: PMID 9516486]
- Sod1 acts causally upstream of or within auditory receptor cell stereocilium organization (occurs in auditory hair cell; occurs in ear) [mutant phenotype: PMID 10464373]
- Sod1 acts causally upstream of or within negative regulation of apoptotic process [direct assay, mutant phenotype: PMID 12223545, PMID 16036348]
- Sod1 acts causally upstream of or within hydrogen peroxide biosynthetic process (occurs in mesenteric artery; occurs in endothelial cell) [mutant phenotype: PMID 14679182]
- Sod1 acts causally upstream of or within positive regulation of MAPK cascade [direct assay: PMID 12223545]
- Sod1 acts causally upstream of or within removal of superoxide radicals [mutant phenotype: PMID 10436316]
- Sod1 acts causally upstream of or within auditory receptor cell stereocilium organization (occurs in cochlea; occurs in auditory hair cell) [mutant phenotype: PMID 10466888]
- Sod1 acts causally upstream of or within intracellular iron ion homeostasis (occurs in liver) [mutant phenotype: PMID 16377630]
- Sod1 acts causally upstream of or within sensory perception of sound [mutant phenotype: PMID 16055286]
- Sod1 has protein binding [physical interaction: PMID 2960971]
- Sod1 has superoxide dismutase activity [mutant phenotype: PMID 10436316]
- Sod1 has superoxide dismutase activity; occurs in blood [mutant phenotype: PMID 10471451]
- Sod1 has superoxide dismutase activity; occurs in heart [mutant phenotype: PMID 10679476]
Other statements:
- Sod1 (located in cytoplasm) [author statement supported by traceable reference: PMID 11557311]
- Sod1 (located in extracellular region) [direct assay: PMID 15634772]
- Sod1 (located in mitochondrion (part of brain)) [high throughput direct assay: PMID 14651853]
- Sod1 (located in mitochondrion (part of heart)) [high throughput direct assay: PMID 14651853]
- Sod1 (located in mitochondrion (part of liver)) [high throughput direct assay: PMID 14651853]
- Sod1 (located in mitochondrion (part of metanephros)) [high throughput direct assay: PMID 14651853]
- Sod1 (located in mitochondrion) [high throughput direct assay: PMID 18614015]
- neurofilament cytoskeleton organization (occurs in spinal cord ventral horn) [genetic interaction: PMID 11343650]